EC 3.4.21.5: thrombin (BRENDA) (part 4 of 14)
Reaction: selective cleavage of Arg-/-Gly bonds in fibrinogen to form fibrin and release fibrinopeptides A and B

Substrates and products (continued):
- factor VIII + H2O -> ? (product: proteolysis occurs at residues Arg372 and Arg740 in the facto VIII heavy chain and Arg1689 in the factor VIII light chain. The sequences at Arg740 and Arg1689 are more optimal for thrombin cleavage than at Arg372. Rates of thrombin cleavage at Arg372 are increased about 10fold and about 3fold compared with wild-type factor VIII when replaced with P3-P3' residues flanking Arg740 or Arg1689, respectively, and these values parallel increased rates of A2 subunit generation and procofactor activation. Positioning of more optimal residues flanking Arg372 abrogates the need for initial cleavage at Arg740 to facilitate this step); Homo sapiens [Newell-Caito 2012]
- factor VIII + H2O -> factor VIIIa + propeptide (high affinity site in A1 subunit of substrate, dependent on Na+-bound form of enzyme. Moderate affinity site in A2 subunit, independent of Na+-state of enzyme); Homo sapiens [Nogami 2005b]
- factor VIII mutant D392A/D394A + H2O -> ? (reduction in specific activity similar to a severe hemophilia phenotype. No cleavage at R740, while cleavage at R372 is not affected); Homo sapiens [Nogami 2005b]
- factor VIII mutant Q370E/I371P/V374F/A375S + H2O -> ? (product: mutation to P3-P3' residues flanking Arg740, 98% of the activtiy with wild-type); Homo sapiens [Newell-Caito 2012]
- factor VIII mutant Q370S/I371P/V374F/A375Q + H2O -> ? (product: mutation to P3-P3' residues flanking Arg1689, 14% of the activtiy with wild-type); Homo sapiens [Newell-Caito 2012]
- factor VIII mutant R372H + H2O -> ? (naturally occuring mutation in hemophilia A patients. About 80fold decrease in cleavage rate compared to wild-type substrate, cleavage at H372-S373 bond); Homo sapiens [Nogami 2005a]
- factor VIII(341-376) peptide + H2O -> ? (cleavage of Arg372 involving exosite II, the heparin binding site); Homo sapiens [De Cristofaro 2003a]
- factor XI + H2O -> ?; Homo sapiens [Backes 2000]
- factor XII + H2O -> activated factor XII + ?; Bos taurus [Iyaguchi 2007]
- factor XIII + H2O -> ?; Homo sapiens [Backes 2000]
- factor XIII + H2O -> activated factor XIII + ? (binding structure and interaction analysis, wild-type substrate, overview); Homo sapiens [Isetti 2007]
- factor XIII + H2O -> factor XIIIa + propeptide; Bos taurus [Isetti 2004]
- factor XIII V34L mutant + H2O -> activated factor XIII V34L mutant + ? (binding structure and interaction analysis, mutant substrate, a polymorphism exists within the activation peptide segment at the P4 position of FXIII resulting in substitution V34L, FXIII V34L occurs in approximately 30% of the human population worldwide, overview); Homo sapiens [Isetti 2007]
- Fc-[GRPS]-PEG + H2O -> ? (ferrocene-labelled tetrapeptide with a polyethylene glycol linker); Homo sapiens [Adjemian 2010]
- Fc-[RFSRPQL]-PEG + H2O -> ? (ferrocene-labelled heptapeptide with a polyethylene glycol linker); Homo sapiens [Adjemian 2010]
- fibrin I-plasma factor XIII complex + H2O -> activation peptide + fibrinopeptide B; Homo sapiens [Naski 1991]
- Fibrinogen + H2O -> ?; Homo sapiens [Lundblad 1976, Tsiang 1996, Panizzi 2006]
- Fibrinogen + H2O -> ? (Aalpha chain); Homo sapiens [Gibbs 1995]
- Fibrinogen + H2O -> ? (cleavage of four Arg-Gly peptide bonds); Bos taurus [Lundblad 1976]
- fibrinogen + H2O -> fibrin + ?; Homo sapiens, Bos taurus [Stief 2006, Iyaguchi 2007]
- fibrinogen + H2O -> fibrin + ? (activation, mechanism, overview); Homo sapiens [Pineda 2007]
- fibrinogen + H2O -> fibrin + fibrinopeptide A + fibrinopeptide B; Homo sapiens [Myles 2002, de Bosch 2002, Bush 2006, Zavyalova 2015]
- fibrinogen + H2O -> fibrin + fibrinopeptide A + fibrinopeptide B (from human and salmon); Salmo salar [Michaud 2002]
- fibrinogen + H2O -> fibrin + fibrinopeptide A + fibrinopeptide B (proteolytic activation); Homo sapiens [Prasad 2004, De Cristofaro 2004]
- fibrinogen + H2O -> fibrin + fibrinopeptide A + fibrinopeptide B (proteolytic activation; product: fibrinopeptide A D49 binds to thrombin R67); Homo sapiens [De Cristofaro 2003b]
- fibrinogen + H2O -> fibrin + fibrinopeptide A + fibrinopeptide B (strongly inverse solvent isotope effects on reaction); Homo sapiens [Zhang 2005]
- fibrinogen 1 + H2O -> fibrin 1 + fibrinopeptide A + fibrinopeptide B (human, composed of 2 gamma-chains, gamma A and gamma'; product: fibrin 1 contains a low affinity binding site in the E doamin, and a high affinity binding site at residues 408-427 of the gamma'-chain, sequence VRPEHPAETEYDSLYPEDDL, for thrombin exosites, binding study, overview); Homo sapiens [Meh 2001]
- fibrinogen 2 + H2O -> fibrin 2 + fibrinopeptide A + fibrinopeptide B (human, composed of 2 gamma-chains, gamma A and gamma'; product: fibrin 2 contains a low affinity binding site in the E doamin, and a high affinity binding site at residues 408-427 of the gamma'-chain, sequence VRPEHPAETEYDSLYPEDDL, for thrombin exosites, binding study, overview); Homo sapiens [Meh 2001]
- fibrinogen A a + H2O -> ?; Homo sapiens [Backes 2000]
- fibrinogen Aalpha chain + H2O -> ?; Homo sapiens [Gibbs 1995]
- Fibrinogen Aalpha-chain + H2O -> ?; Deinagkistrodon acutus [Li 2018]
- fibrinogen B b + H2O -> ?; Homo sapiens [Backes 2000]
- fibrinopeptide A + H2O -> ?; Homo sapiens [Sadasivan 2000, De Cristofaro 2004]
- galectin-8 + H2O -> ? (cleavage site is -IAPRT- residing within the linker peptide, isoforms with the longest linker peptide, galectin-8L and galectin-9L, are highly susceptible to thrombin cleavage, whereas the predominant isoforms, galectin-8M and galectin-9M, and other members of human galectin family so far examined are resistant to thrombin, overview, human and murine substrates, and recombinant GST-tagged wild-type and mutant substrate, sbstrate specificity, overview); Homo sapiens [Nishi 2006]
- galectin-9 + H2O -> ? (cleavage site is -PRPRG- residing within the linker peptide, isoforms with the longest linker peptide, galectin-8L and galectin-9L, are highly susceptible to thrombin cleavage, whereas the predominant isoforms, galectin-8M and galectin-9M, and other members of human galectin family so far examined are resistant to thrombin, overview, human and murine substrates, and recombinant GST-tagged wild-type and mutant substrate, sbstrate specificity, overview); Homo sapiens [Nishi 2006]
- GLVPRGVNL + H2O -> GLVPR + GVNL (residues 33-41 of factor XIII with mutation V34L); Bos taurus [Isetti 2004]
- GVVPRGVNL + H2O -> GVVPR + GVNL (residues 33-41 of factor XIII); Bos taurus [Isetti 2004]
- HD-cyclohexylglycyl-Ala-Arg-4-nitroanilide + H2O -> HD-cyclohexylglycyl-Ala-Arg + 4-nitroaniline (assay method optimization with synthetic substrate HD-cyclohexylglycyl-Ala-Arg-4-nitroanilide, overview); Homo sapiens [Stief 2006]
- Meizothrombin + H2O -> ? (cleavage of R155-S156 and R284-T285 bond); Homo sapiens [Shi 2004]
- N-(4-tosyl)-Gly-L-Pro-L-Arg-4-nitroanilide + H2O -> N-(4-tosyl)-Gly-L-Pro-L-Arg + 4-nitroaniline; Bos taurus [Osipov 2010]
- N-p-tosyl-Gly-Pro-Arg-4-nitroanilide + H2O -> N-p-tosyl-Gly-Pro-Arg + 4-nitroaniline; Homo sapiens [Freitas 2010]
- Nalpha-benzyloxycarbonyl-L-Arg 4-nitrophenyl ester + H2O -> Nalpha-benzyloxycarbonyl-L-Arg + 4-nitrophenol; Bos taurus [Ascenzi 1986]
- Nalpha-benzyloxycarbonyl-L-Lys 4-nitrophenyl ester + H2O -> Nalpha-benzyloxycarbonyl-L-Lys + 4-nitrophenol; Bos taurus [Ascenzi 1986]
- p-nitrophenyl-p'-(Nbeta,n-butyl-Nalpha-guanidino)benzoate + H2O -> ?; Homo sapiens [Fasco 1973]
- p-nitrophenyl-p'-(Nbeta,n-hexyl-Nalpha-guanidino)benzoate + H2O -> ?; Homo sapiens [Fasco 1973]
- p-nitrophenyl-p'-guanidinobenzoate + H2O -> ?; Homo sapiens [Fasco 1973]
- PAR1 + H2O -> ?; Homo sapiens [Bush 2006]
- PAR1 + H2O -> ? (protease-activated receptor 1); Homo sapiens [Prasad 2004]
- PAR1 peptide + H2O -> ? (protease-activated receptor I peptide fragment, amino acid sequence); Homo sapiens [De Cristofaro 2004]
- PAR3 + H2O -> ? (protease-activated receptor 3); Homo sapiens [Prasad 2004]
- PAR4 + H2O -> ?; Homo sapiens [Bush 2006]
- PAR4 + H2O -> ? (protease-activated receptor 4); Homo sapiens [Prasad 2004]
- Pefachrom tPa + H2O -> ?; Homo sapiens [Muley 2010, Baum 2009]
- platelet thrombin receptor peptide + H2O -> ?; Homo sapiens [Gibbs 1995]
- prethrombin + H2O -> ? (cleavage of R284-T285 bond); Homo sapiens [Shi 2004]
- profactor V + H2O -> factor V (human, activation, recombinant); Homo sapiens [Myles 2002]
- profactor VIII + H2O -> factor VIII (human, activation, recombinant); Homo sapiens [Myles 2002]
- protease-activated receptor + H2O -> activated protease-activated receptor + ? (activation); Bos taurus [Iyaguchi 2007]
- protease-activated receptor 1 + H2O -> ? (endothelial protein C receptor-dependent cleavage of PAR-1); Homo sapiens [Bae 2007]
- protease-activated receptor 3 residues 44-56 + H2O -> ?; Homo sapiens [Malovichko 2013]
- protease-activated receptor 4 + H2O -> activated PAR-4 + ? (the cleaved form of protease-activated receptor 3, PAR-3, acts as a cofactor for thrombin cleavage and activation of PAR-4 on murine platelets, interaction analysis of thrombin with the extracellular part of PAR-4, overview); Mus musculus [Bah 2007]
- protease-activated receptor-1 + H2O -> ? (fibrin-bound thrombin, specific cleavage by thrombin at the extracellular N-terminus); Homo sapiens [Smadja 2007]
- protease-activated receptor-1 + H2O -> activated PAR-1 (i.e. PAR-1, activation, major thrombin receptor); Homo sapiens [Chambers 2000]
- protein C + H2O -> ?; Homo sapiens [Myles 2002, Prasad 2004, De Cristofaro 2004, Backes 2000, Bush 2006]
- protein C + H2O -> ? (mutation E229A substantially shifts thrombin's specificity in favour of the anticoagulant substrate, protein C); Homo sapiens [Gibbs 1995]
- protein C + H2O -> ? (the mutation E229K shifts the substrate specificity of thrombin by 130fold to favor the activation of the anticoagulant substrate protein C over the procoagulant substrate fibrinogen); Homo sapiens [Tsiang 1996]
- protein C + H2O -> activated protein C + ? (solvent isotope effect study); Homo sapiens [Zhang 2005]
- protein C -> ?; Homo sapiens [Chahal 2015]
- protein C zymogen + H2O -> activated protein C + propeptide; Homo sapiens [Bae 2007]
- protein C zymogen + H2O -> activated protein C + propeptide (activation); Bos taurus [Iyaguchi 2007]
- protein G + H2O -> ? (thrombin is able to cleave protein G, within its alpha-helix when a suitable cleavage sequence for the enzyme is introduced into this region. Thrombin is only cleaving within the alpha-helix when it is in an unfolded state. The introduction of destabilizing mutations within the protein increases the efficiency of cleavage by the enzyme); Homo sapiens [Robertson 2016]
- prothrombin + H2O -> ? (cleavage of R155-S156 and R284-T285 bond); Homo sapiens [Shi 2004]
- RAP + H2O -> ?; Homo sapiens [Bush 2006]
- S-thanatin + H2O -> ?; Bos taurus [Wu 2011]
- S2238 + H2O -> ? (a chromogenic substrate); Homo sapiens [Koh 2011]
- S2238 + H2O -> ? (fibrin-bound thrombin activity, measured by selective chromogenic substrate S2238); Homo sapiens [Smadja 2007]
- spectrozyme TH + H2O -> ?; Homo sapiens [Verghese 2009]
- spectrozyme-TH + H2O -> ?; Mus musculus, Homo sapiens [Bush 2006]
- succinyl-AAPR-4-nitroanilide + H2O -> succinyl-AAPR + 4-nitroaniline; Homo sapiens [Lu 2010]
- thrombin-activable finrinolysis inhibitor + H2O -> ? (i.e. TAFI); Homo sapiens [Weitz 2003]
- thrombin-activatable fibrinolysis inhibitor + H2O -> ? (i.e. TAFI); Homo sapiens [Myles 2002]
- thrombin-activatable fibrinolysis inhibitor + H2O -> ? (mutant variants with variants in the amino acids surrounding the scissile R92-A93 bond such as P91S, R92K, and S90P exhibit specific impairment of activation by thrombin or thrombin/thrombomodulin); Homo sapiens [Miah 2009]
- tosyl-Arg ethyl ester + H2O -> tosyl-Arg + ethanol; Homo sapiens [Landis 1981]
- Tosyl-Arg methyl ester + H2O -> Tosyl-Arg + methanol; Homo sapiens, Bos taurus [Landis 1981, Lundblad 1975]
- tosyl-Gly-L-Pro-L-Arg-4-nitroanilide + H2O -> tosyl-Gly-L-Pro-L-Arg + 4-nitroaniline; Homo sapiens [Scheffler 2004, Dobrovolsky 2009]
- tosyl-Gly-Pro-Arg-4-nitroanilide + H2O -> tosyl-Gly-Pro-Arg + 4-nitroaniline; Homo sapiens, Salmo salar [Michaud 2002, Cuccioloni 2009, Petrera 2009]
- transmembrane receptor PAR1 + H2O -> ?; Homo sapiens [Backes 2000]
- TVELQGLVPRGVNL + H2O -> TVELQGLVPR + GVNL (residues 28-41 of factor XIII with mutation V34L); Bos taurus [Isetti 2004]
- TVELQGVVPRGVNL + H2O -> TVELQGVVPR + GVNL (residues 28-41 of factor XIII); Bos taurus [Isetti 2004]
- UpA + H2O -> ?; Homo sapiens [Backes 2000]

Cofactors:
- Thrombomodulin; Homo sapiens [De Cristofaro 2004]

Metals and ions:
- mutants show reduced specificity for monovalent cations compared to the wild-type enzyme; Homo sapiens [Prasad 2004]
- not affected by NaCl up to 600 mM; Homo sapiens [Michaud 2002]
- the cation-free enzyme form assumes a conformation where the monovalent cation binding site is completely disordered, the S1 pocket is inaccessible to substrate and binding to exosite I is compromised by an unprecedented shift in the position of the autolysis loop; Homo sapiens [Carrell 2006]
- Ca2+; Homo sapiens [Nishi 2006, Smadja 2007]
- Ca2+ (activates); Homo sapiens [Lam 2007]
- Ca2+ (required); Bos taurus, Homo sapiens [Wu 2011, Hsu 2011, Marino 2010]
- Ca2+ (required for thrombin activation by factor Xa); Homo sapiens [Robert 2009]
- K+ (activates, can partially substitute for Na+, binding to Asp189); Homo sapiens [Prasad 2004]
- K+ (two ion binding sites per enzyme molecule, binding structure, molecular basis of monovalent cation selectivity, overview, the K+-bound enzyme form shows key differences compared with the Na+-bound structure resulting in different kinetics of activation, overview); Homo sapiens [Carrell 2006]
- Li+ (activates, can partially substitute for Na+, binding to Asp189); Homo sapiens [Prasad 2004]
- Na+; Homo sapiens [Isetti 2007, Nishi 2006, Smadja 2007]
- Na+ (Na+ activates thrombin by securing the correct orientation of the Glu192-Gly193 peptide bond, which is likely flipped in the absence of cation); Homo sapiens [Niu 2009]
- Na+ (activates); Homo sapiens [Lam 2007]
- Na+ (activates, binding to Asp189, most efficient monovalent cation); Homo sapiens [Prasad 2004]
- Na+ (binding site structure, overview); Homo sapiens [Pineda 2007]
- Na+ (kinetic mechanism of Na+ binding to thrombin, stopped-flow measurements of intrinsic fluorescence, two-step mechanism with a rapid phase occurring within the dead time of the spectrometer followed by a single-exponential slow phase whose kobs decreases hyperbolically with increasing Na+ concentration, overview); Homo sapiens [Bah 2006]
- Na+ (the activating effect of Na+ on thrombin is allosteric and depends on the conformational transition from a low activity Na+-free, slow form to a high activity Na+-bound, fast form, overview, the Na+-free enzyme is in inactive conformation, Trp215, Arg187, and Arg221are involved, Na+ binding kinetics of wild-type and mutant enzymes, overview); Homo sapiens [Pineda 2006]
- Na+ (the catalytic residue of thrombin is modulated by Na+); Homo sapiens [Qureshi 2009]
- Na+ (two ion binding sites per enzyme molecule, free thrombin is a Na+-selective enzyme, the K+-bound enzyme form shows key differences compared with the Na+-bound structure resulting in different kinetics of activation, binding structure, overview); Homo sapiens [Carrell 2006]
- Na+ (two-step mechanism of Na+ binding to thrombin resolved by ultra-rapid kinetics); Homo sapiens [Gianni 2007]
- NaCl (50% activation at 600 mM); Salmo salar [Michaud 2002]
- Rb+ (activates, can partially substitute for Na+, binding to Asp189); Homo sapiens [Prasad 2004]

Activators (+):
- defibrination of plasma results in an increased rate of thrombin generation; Homo sapiens [de Bosch 2002]
- in the coagulation cascade, thrombin is activated by the prothrombinase complex which includes factor Va and factor Xa; Mus musculus [Thevenet 2009]
- not activating: Na+. High activity even in absence of Na+ due to K222D change in amino acids compared to human enzyme; Mus musculus [Bush 2006]
- thrombomodulin has no effect on the conformation of the catalytic residue of thrombin; Homo sapiens [Qureshi 2009]
- Ca2+ (analysis of temperature dependence of pseudo-first order rate constants for enzyme-catalyzed hydrolysis of prothrombin-derived substrates, in presence and absence of Ca2+); Homo sapiens [Shi 2004]
- D-glucose (high glucose enhances thrombin responses through transcriptional upregulation of protease-activated receptor-4, PAR-4, mediated via PKC-beta, -delta, and NFkappaB, in human vascular smooth muscle cells); Homo sapiens [Dangwal 2011]
- factor Xa; Homo sapiens [Robert 2009]
- factor Xa (active factor Xa hydrolyzes and activates prothrombin to thrombin); Homo sapiens [Turpie 2009]
- factor Xa (coagulation factor Xa activates thrombin in ischemic neural tissue); Mus musculus [Thevenet 2009]
- gamma' peptide (extensive interactions between thrombin and the gamma' peptide mediated by electrostatic contacts with residues of exosite II and hydrophobic interactions with a pocket in close proximity to the Na+ binding site, complex structure and binding mode, the gamma' peptide completely overlaps with heparin bound to exosite II, overview); Homo sapiens [Pineda 2007]
- glycerol (increases deacylation rate with p-nitrophenyl-p'-guanidinobenzoate); Homo sapiens [Fasco 1973]
- heparin (extensive interactions between thrombin and the gamma' peptide mediated by electrostatic contacts with residues of exosite II and hydrophobic interactions with a pocket in close proximity to the Na+ binding site, complex structure and binding mode, the gamma' peptide completely overlaps with heparin bound to exosite II, overview); Homo sapiens [Pineda 2007]
- lung thromboplastin activator (the activation of bovine prothrombin occurs by bovine lung thromboplastin activator); Bos taurus [Zhu 2009a]
- Na+ (binding of Na+ serves to stabilize the enzyme in a more open and rigid conformation. Na+-bound enzyme is more stable to denaturation by urea and more resistant to limited proteolysis by subtilisin); Homo sapiens [De Filippis 2005]
- Na+ (in Na+-free form, enzyme is in an equilibrium between an inert species and an active form, where the addition of Na+ populates the active state); Homo sapiens [Johnson 2005]
- Na+ (increase in ratio kcat/KM from 0.0018 per mM and s in absence of Na+ to 0.125 per mM and s in presence of saturating concentration of Na+); Homo sapiens [Bush 2006]
- Na+ (not activating in wild-type. Mutant K222D, increase in ratio kcat/KM from 0.039 per mM and s in absence of Na+ to 0.069 per mM and s in presence of saturating concentration of Na+); Mus musculus [Bush 2006]
- Polyphosphate (PolyP, secreted by activated platelets, a highly anionic polymer, polyphosphate plus beta-thrombin accelerates plasma clotting and enhances thrombin generation, kinetics, overview. Thrombin binds with high affinity to immobilized polyphosphate. Polyphosphate accelerates factor XI autoactivation and factor XIa autolysis); Homo sapiens [Choi 2011]
- protease-activated receptor 3 (the cleaved form of protease-activated receptor 3, PAR-3, acts as a cofactor for thrombin cleavage and activation of PAR-4 on murine platelets, interaction analysis of thrombin with the extracellular part of PAR-3, overview); Mus musculus [Bah 2007]
- vitamin K (dependent on); Homo sapiens [Carrell 2006]

References:
[Lundblad 1976] Lundblad, R.L.; Kingdon, H.S.; Mann, K.G. Thrombin (1976), Methods Enzymol., 45, 156-176.
[Landis 1981] Landis, B.H.; Koehler, K.A.; Fenton II, J.W. Human thrombins. Group IA and IIA salt-dependent properties of alpha-thrombin (1981), J. Biol. Chem., 256, 4604-4610.
[Lundblad 1975] Lundblad, R.L.; Uhteg, L.C.; Vogel, C.N.; Kingdon, H.S.; Mann, K.G. Preparation and partial characterization of two forms of bovine thrombin (1975), Biochem. Biophys. Res. Commun., 66, 482-489.
[Ascenzi 1986] Ascenzi, P.; Menegatti, E.; Bolognesi, M.; Guarneri, M.; Amiconi, G. Catalytic properties of bovine alpha-thrombin: a comparative steady-state and pre-steady-state study (1986), Biochim. Biophys. Acta, 871, 319-323.
[Fasco 1973] Fasco, M.J.; Fenton II, J.W. Specificity of thrombin. I. Esterolytic properties of thrombin, plasma, trypsin, and chymotrypsin with Nbeta-substituted guanidino derivatives of p-nitrophenyl-p'-guanidinobenzoate (1973), Arch. Biochem. Biophys., 159, 802-812.
[Gibbs 1995] Gibbs, C.S.; Coutre, S.E.; Tsiang, M.; Li, W.X.; Jain, A.K.; Dunn, K.E.; Law, V.S.; Mao, C.T.; Matsumura, S.Y.; Mejza, S.J.; Paborsky, L.R.; Leung, L.L.K. Conversion of thrombin into an anticoagulant by protein engineering (1995), Nature, 378, 413-416.
[Tsiang 1996] Tsiang, M.; Paborsky, L.R.; Li, W.X.; Jain, A.K.; Mao, C.T.; Dunn, K.E.; Lee, D.W.; Matsumura, S.Y.; Matteucci, M.D.; Coutre, S.E.; Leung, L.L.K.; Gibbs, C.S. Protein engineering thrombin for optimal specificity and potency of anticoagulant activity in vivo (1996), Biochemistry, 35, 16449-16457.
[Naski 1991] Naski, M.C.; Lorand, L.; Shafer, J.A. Characterization of the kinetic pathway for fibrin promotion of alpha-thrombin-catalyzed activation of plasma factor XIII (1991), Biochemistry, 30, 934-941.
[De Cristofaro 2003a] De Cristofaro, R.; De Filippis, V. Interaction of the 268-282 region of glycoprotein Ibalpha with the heparin-binding site of thrombin inhibits the enzyme activation of factor VIII (2003), Biochem. J., 373, 593-601.
[Myles 2002] Myles, T.; Yun, T.H.; Leung, L.L. Structural requirements for the activation of human factor VIII by thrombin (2002), Blood, 100, 2820-2826.
[Chambers 2000] Chambers, R.C.; Leoni, P.; Blanc-Brude, O.P.; Wembridge, D.E.; Laurent, G.J. Thrombin is a potent inducer of connective tissue growth factor production via proteolytic activation of protease-activated receptor-1 (2000), J. Biol. Chem., 275, 35584-35591.
[Sadasivan 2000] Sadasivan, C.; Yee, V.C. Interaction of the factor XIII activation peptide with alpha-thrombin. Crystal structure of its enzyme-substrate analog complex (2000), J. Biol. Chem., 275, 36942-36948.
[Prasad 2004] Prasad, S.; Cantwell, A.M.; Bush, L.A.; Shih, P.; Xu, H.; Di Cera, E. Residue Asp-189 controls both substrate binding and the monovalent cation specificity of thrombin (2004), J. Biol. Chem., 279, 10103-10108.
[De Cristofaro 2004] De Cristofaro, R.; Akhavan, S.; Altomare, C.; Carotti, A.; Peyvandi, F.; Mannucci, P.M. A natural prothrombin mutant reveals an unexpected influence of A-chain structure on the activity of human alpha-thrombin (2004), J. Biol. Chem., 279, 13035-13043.
[De Cristofaro 2003b] De Cristofaro, R.; De Candia, E. Thrombin domains: structure, function and interaction with platelet receptors (2003), J. Thromb. Thrombolysis, 15, 151-163.
[Backes 2000] Backes, B.J.; Harris, J.L.; Leonetti, F.; Craik, C.S.; Ellman, J.A. Synthesis of positional-scanning libraries of fluorogenic peptide substrates to define the extended substrate specificity of plasmin and thrombin (2000), Nat. Biotechnol., 18, 187-193.
[Meh 2001] Meh, D.A.; Siebenlist, K.R.; Brennan, S.O.; Holyst, T.; Mosesson, M.W. The amino acid sequence in fibrin responsible for high affinity thrombin binding (2001), Thromb. Haemost., 85, 470-474.
[de Bosch 2002] de Bosch, N.B.; Mosesson, M.W.; Ruiz-Saez, A.; Echenagucia, M.; Rodriguez-Lemoin, A. Inhibition of thrombin generation in plasma by fibrin formation (antithrombin I) (2002), Thromb. Haemost., 88, 253-258.
[Michaud 2002] Michaud, S.E.; Wang, L.Z.; Korde, N.; Bucki, R.; Randhawa, P.K.; Pastore, J.J.; Falet, H.; Hoffmeister, K.; Kuuse, R.; Uibo, R.; Herod, J.; Sawyer, E.; Janmey, P.A. Purification of salmon thrombin and its potential as an alternative to mammalian thrombins in fibrin sealants (2002), Thromb. Res., 107, 245-254.
[Weitz 2003] Weitz, J.I. A novel approach to thrombin inhibition (2003), Thromb. Res., 109 Suppl 1, S17-22.
[De Filippis 2005] De Filippis, V.; De Dea, E.; Lucatello, F.; Frasson, R. Effect of Na+ binding on the conformation, stability and molecular recognition properties of thrombin (2005), Biochem. J., 390, 485-492.
[Johnson 2005] Johnson, D.J.; Adams, T.E.; Li, W.; Huntington, J.A. Crystal structure of wild-type human thrombin in the Na+-free state (2005), Biochem. J., 392, 21-28.
[Isetti 2004] Isetti, G.; Maurer, M.C. Thrombin activity is unaltered by N-terminal truncation of factor XIII activation peptides (2004), Biochemistry, 43, 4150-4159.
[Shi 2004] Shi, F.; Winzor, D.J.; Jackson, C.M. Temperature dependence of the thrombin-catalyzed proteolysis of prothrombin (2004), Biophys. Chem., 110, 1-13.
[Scheffler 2004] Scheffler, J.E.; Berliner, L.J. Aspartame and aspartame derivatives effect human thrombin catalytic activity (2004), Biophys. Chem., 112, 285-291.
[Nogami 2005a] Nogami, K.; Zhou, Q.; Wakabayashi, H.; Fay, P.J. Thrombin-catalyzed activation of factor VIII with His substituted for Arg372 at the P1 site (2005), Blood, 105, 4362-4368.
[Zhang 2005] Zhang, D.; Kovach, I.M. Full and partial deuterium solvent isotope effect studies of alpha-thrombin-catalyzed reactions of natural substrates (2005), J. Am. Chem. Soc., 127, 3760-3766.
[Nogami 2005b] Nogami, K.; Zhou, Q.; Myles, T.; Leung, L.L.; Wakabayashi, H.; Fay, P.J. Exosite-interactive regions in the A1 and A2 domains of factor VIII facilitate thrombin-catalyzed cleavage of heavy chain (2005), J. Biol. Chem., 280, 18476-18487.
[Panizzi 2006] Panizzi, P.; Friedrich, R.; Fuentes-Prior, P.; Richter, K.; Bock, P.E.; Bode, W. Fibrinogen substrate recognition by staphylocoagulase.(pro)thrombin complexes (2006), J. Biol. Chem., 281, 1179-1187.
[Bush 2006] Bush, L.A.; Nelson, R.W.; Di Cera, E. Murine thrombin lacks Na+ activation but retains high catalytic activity (2006), J. Biol. Chem., 281, 7183-7188.
[Lam 2007] Lam, J.K.; Chion, C.K.; Zanardelli, S.; Lane, D.A.; Crawley, J.T. Further characterization of ADAMTS-13 inactivation by thrombin (2007), J. Thromb. Haemost., 5, 1010-1018.
[Isetti 2007] Isetti, G.; Maurer, M.C. Employing mutants to study thrombin residues responsible for factor XIII activation peptide recognition: a kinetic study (2007), Biochemistry, 46, 2444-2452.
[Carrell 2006] Carrell, C.J.; Bush, L.A.; Mathews, F.S.; Di Cera, E. High resolution crystal structures of free thrombin in the presence of K(+) reveal the molecular basis of monovalent cation selectivity and an inactive slow form (2006), Biophys. Chem., 121, 177-184.
[Pineda 2007] Pineda, A.O.; Chen, Z.W.; Marino, F.; Mathews, F.S.; Mosesson, M.W.; Di Cera, E. Crystal structure of thrombin in complex with fibrinogen gamma peptide (2007), Biophys. Chem., 125, 556-559.
[Gianni 2007] Gianni, S.; Ivarsson, Y.; Bah, A.; Bush-Pelc, L.A.; Di Cera, E. Mechanism of Na+ binding to thrombin resolved by ultra-rapid kinetics (2007), Biophys. Chem., 131, 111-114.
[Bae 2007] Bae, J.S.; Yang, L.; Manithody, C.; Rezaie, A.R. The ligand occupancy of endothelial protein C receptor switches the protease-activated receptor 1-dependent signaling specificity of thrombin from a permeability-enhancing to a barrier-protective response in endothelial cells (2007), Blood, 110, 3909-3916.
[Stief 2006] Stief, T.W. Specific determination of plasmatic thrombin activity (2006), Clin. Appl. Thromb. Hemost., 12, 324-329.
[Nishi 2006] Nishi, N.; Itoh, A.; Shoji, H.; Miyanaka, H.; Nakamura, T. Galectin-8 and galectin-9 are novel substrates for thrombin (2006), Glycobiology, 16, 15C-20C.
[Pineda 2006] Pineda, A.O.; Chen, Z.W.; Bah, A.; Garvey, L.C.; Mathews, F.S.; Di Cera, E. Crystal structure of thrombin in a self-inhibited conformation (2006), J. Biol. Chem., 281, 32922-32928.
[Bah 2006] Bah, A.; Garvey, L.C.; Ge, J.; Di Cera, E. Rapid kinetics of Na+ binding to thrombin (2006), J. Biol. Chem., 281, 40049-40056.
[Smadja 2007] Smadja, D.M.; Basire, A.; Amelot, A.; Conte, A.; Bieche, I.; Le Bonniec, B.F.; Aiach, M.; Gaussem, P. Thrombin bound to a fibrin clot confers angiogenic and hemostatic properties on endothelial progenitor cells (2007), J. Cell. Mol. Med., 12, 975-986.
[Bah 2007] Bah, A.; Chen, Z.; Bush-Pelc, L.A.; Mathews, F.S.; Di Cera, E. Crystal structures of murine thrombin in complex with the extracellular fragments of murine protease-activated receptors PAR3 and PAR4 (2007), Proc. Natl. Acad. Sci. USA, 104, 11603-11608.
[Iyaguchi 2007] Iyaguchi, D.; Yao, M.; Watanabe, N.; Tanaka, I.; Toyota, E. Crystallization and preliminary x-ray studies of the unliganded wild-type bovine thrombin (2007), Protein Pept. Lett., 14, 923-924.
[Cuccioloni 2009] Cuccioloni, M.; Mozzicafreddo, M.; Sparapani, L.; Spina, M.; Eleuteri, A.M.; Fioretti, E.; Angeletti, M. Pomegranate fruit components modulate human thrombin (2009), Fitoterapia, 80, 301-305.
[Miah 2009] Miah, M.F.; Boffa, M.B. Functional analysis of mutant variants of thrombin-activatable fibrinolysis inhibitor resistant to activation by thrombin or plasmin (2009), J. Thromb. Haemost., 7, 665-672.
[Qureshi 2009] Qureshi, S.H.; Yang, L.; Manithody, C.; Iakhiaev, A.V.; Rezaie, A.R. Mutagenesis studies toward understanding allostery in thrombin (2009), Biochemistry, 48, 8261-8270.
[Freitas 2010] Freitas, S.C.; Barbosa, M.A.; Martins, M.C. The effect of immobilization of thrombin inhibitors onto self-assembled monolayers on the adsorption and activity of thrombin (2010), Biomaterials, 31, 3772-3780.
[Verghese 2009] Verghese, J.; Liang, A.; Sidhu, P.P.; Hindle, M.; Zhou, Q.; Desai, U.R. First steps in the direction of synthetic, allosteric, direct inhibitors of thrombin and factor Xa (2009), Bioorg. Med. Chem. Lett., 19, 4126-4129.
[Dobrovolsky 2009] Dobrovolsky, A.B.; Titaeva, E.V.; Khaspekova, S.G.; Spiridonova, V.A.; Kopylov, A.M.; Mazurov, A.V. Inhibition of thrombin activity with DNA-aptamers (2009), Bull. Exp. Biol. Med., 148, 33-36.
[Zhu 2009a] Zhu, H.; Hoppensteadt, D.; Adiguzel, C.; Bick, R.L.; Fareed, J. Comparison of immunogenic potentials of bovine thrombin preparations (2009), Clin. Appl. Thromb. Hemost., 15, 41-49.
[Turpie 2009] Turpie, A.G. Direct Factor Xa and direct thrombin inhibitors: a clinical trial update (2009), Curr. Opin. Drug Discov. Devel., 12, 497-508.
[Petrera 2009] Petrera, N.S.; Stafford, A.R.; Leslie, B.A.; Kretz, C.A.; Fredenburgh, J.C.; Weitz, J.I. Long range communication between exosites 1 and 2 modulates thrombin function (2009), J. Biol. Chem., 284, 25620-25629.
[Niu 2009] Niu, W.; Chen, Z.; Bush-Pelc, L.A.; Bah, A.; Gandhi, P.S.; Di Cera, E. Mutant N143P reveals how Na+ activates thrombin (2009), J. Biol. Chem., 284, 36175-36185.
[Lu 2010] Lu, T.; Markotan, T.; Ballentine, S.K.; Giardino, E.C.; Spurlino, J.; Crysler, C.S.; Brown, K.; Maryanoff, B.E.; Tomczuk, B.E.; Damiano, B.P.; Shukla, U.; End, D.; Andrade-Gordon, P.; Bone, R.F.; Player, M.R. Discovery and clinical evaluation of 1-{N-[2-(amidinoaminooxy)ethyl]amino}carbonylmethyl-6-methyl-3-[2,2-difluoro-2-phenylethylamino]pyrazinone (RWJ-671818), a thrombin inhibitor with an oxyguanidine P1 motif (2010), J. Med. Chem., 53, 1843-1856.
[Muley 2010] Muley, L.; Baum, B.; Smolinski, M.; Freindorf, M.; Heine, A.; Klebe, G.; Hangauer, D.G. Enhancement of hydrophobic interactions and hydrogen bond strength by cooperativity: synthesis, modeling, and molecular dynamics simulations of a congeneric series of thrombin inhibitors (2010), J. Med. Chem., 53, 2126-2135.
[Baum 2009] Baum, B.; Muley, L.; Heine, A.; Smolinski, M.; Hangauer, D.; Klebe, G. Think twice: understanding the high potency of bis(phenyl)methane inhibitors of thrombin (2009), J. Mol. Biol., 391, 552-564.
[Thevenet 2009] Thevenet, J.; Angelillo-Scherrer, A.; Price, M.; Hirt, L. Coagulation factor Xa activates thrombin in ischemic neural tissue (2009), J. Neurochem., 111, 828-836.
[Adjemian 2010] Adjemian, J.; Anne, A.; Cauet, G.; Demaille, C. Cleavage-sensing redox peptide monolayers for the rapid measurement of the proteolytic activity of trypsin and alpha-thrombin enzymes (2010), Langmuir, 26, 10347-10356.
[Robert 2009] Robert, S.; Ghiotto, J.; Pirotte, B.; David, J.L.; Masereel, B.; Pochet, L.; Dogne, J.M. Is thrombin generation the new rapid, reliable and relevant pharmacological tool for the development of anticoagulant drugs? (2009), Pharmacol. Res., 59, 160-166.
[Osipov 2010] Osipov, A.V.; Filkin, S.Y.; Makarova, Y.V.; Tsetlin, V.I.; Utkin, Y.N. A new type of thrombin inhibitor, noncytotoxic phospholipase A2, from the Naja haje cobra venom (2010), Toxicon, 55, 186-194.
[Wu 2011] Wu, G.; Deng, X.; Li, X.; Wang, X.; Wang, S.; Xu, H. Application of immobilized thrombin for production of S-thanatin expressed in Escherichia coli (2011), Appl. Microbiol. Biotechnol., 92, 85-93.
[Dangwal 2011] Dangwal, S.; Rauch, B.H.; Gensch, T.; Dai, L.; Bretschneider, E.; Vogelaar, C.F.; Schroer, K.; Rosenkranz, A.C. High glucose enhances thrombin responses via protease-activated receptor-4 in human vascular smooth muscle cells (2011), Arterioscler. Thromb. Vasc. Biol., 31, 624-633.
[Choi 2011] Choi, S.H.; Smith, S.A.; Morrissey, J.H. Polyphosphate is a cofactor for the activation of factor XI by thrombin (2011), Blood, 118, 6963-6970.
[Hsu 2011] Hsu, C.L.; Chang, H.T.; Chen, C.T.; Wei, S.C.; Shiang, Y.C.; Huang, C.C. Highly efficient control of thrombin activity by multivalent nanoparticles (2011), Chemistry, 17, 10994-11000.
[Marino 2010] Marino, F.; Pelc, L.A.; Vogt, A.; Gandhi, P.S.; Di Cera, E. Engineering thrombin for selective specificity toward protein C and PAR1 (2010), J. Biol. Chem., 285, 19145-19152.
[Koh 2011] Koh, C.Y.; Kumar, S.; Kazimirova, M.; Nuttall, P.A.; Radhakrishnan, U.P.; Kim, S.; Jagadeeswaran, P.; Imamura, T.; Mizuguchi, J.; Iwanaga, S.; Swaminathan, K.; Kini, R.M. Crystal structure of thrombin in complex with s-variegin: insights of a novel mechanism of inhibition and design of tunable thrombin inhibitors (2011), PLoS ONE, 6, e26367.
[Newell-Caito 2012] Newell-Caito, J.L.; Griffiths, A.E.; Fay, P.J. P3-P3' residues flanking scissile bonds in factor VIII modulate rates of substrate cleavage and procofactor activation by thrombin (2012), Biochemistry, 51, 3451-3459.
[Malovichko 2013] Malovichko, M.; Sabo, T.; Maurer, M. Ligand binding to anion-binding exosites regulates conformational properties of thrombin (2013), J. Biol. Chem., 288, 8667-8678.
[Zavyalova 2015] Zavyalova, E.; Kopylov, A. Multiple inhibitory kinetics reveal an allosteric interplay among thrombin functional sites (2015), Thromb. Res., 135, 212-216.
[Robertson 2016] Robertson, A.L.; Headey, S.J.; Ng, N.M.; Wijeyewickrema, L.C.; Scanlon, M.J.; Pike, R.N.; Bottomley, S.P. Protein unfolding is essential for cleavage within the alpha-helix of a model protein substrate by the serine protease, thrombin (2016), Biochimie, 122, 227-234 .
[Li 2018] Li, A.; Zhang, C.; Wang, J.; Wang, J.; Jiang, H.; Li, J.; Ma, X.; Zhang, W.; Lu, Y. Cloning, expression, purification and bioactivity evaluation of a thrombin-like enzyme from Deinagkistrodon acutus venom gland library (2018), Biotechnol. Lett., 40, 93-102 .
[Chahal 2015] Chahal, G.; Thorpe, M.; Hellman, L. The importance of exosite interactions for substrate cleavage by human thrombin (2015), PLoS ONE, 10, e0129511 .